Oxidative Phosphorylation in Homo sapiens (part 3 of 3)
Subsystem of RECON1, a genome-scale metabolic model of Homo sapiens. It holds 6 reactions and 92 genes.

- 4 Ferrocytochrome C [mitochondria] + 7.92 H+ [mitochondria] + O2 [mitochondria] → 4 Ferricytochrome c [mitochondria] + 1.96 H2O [mitochondria] + 4 H+ [cytosol] + 0.02 Superoxide anion [mitochondria]. Cytochrome c oxidase, mitochondrial Complex IV, encoded by COX5B and MT-CO2 and COX7A2L and COX4I1 and COX6B1 and COX7A2 and COX4I2 and COX6C and COX7B and COX7B2 and MT-CO3 and COX7C and COX6A1 and COX5A and MT-CO1 and COX7A1 and COX6A2 and COX8C and COX6B2 and COX8A.
- 2 Ferricytochrome c [mitochondria] + 2 H+ [mitochondria] + Ubiquinol-10 [mitochondria] → 2 Ferrocytochrome C [mitochondria] + 4 H+ [cytosol] + Ubiquinone-10 [mitochondria]. Ubiquinol-6 cytochrome c reductase, Complex III, encoded by (UQCRB and UQCRC1 and UQCR11 and UQCRQ and MT-CYB and UQCRFS1 and CYC1 and UQCRC2 and UQCRH and UQCR10) or (UQCRC1 and UQCR11 and UQCRQ and UQCRB and UQCR10 and UQCRH and CYC1 and UQCRFS1 and MT-CYB and UQCRC2).